Ugt8a, UDP galactosyltransferase 8A (Mus musculus)

Lipid-related gene in the LIPID MAPS Proteome Database (LMP001257). Gene ID 22239. UniProt Q64676.

Synonyms: AI850488; AW455908; Cgt; Ugt8; mCerGT
Alternate names: 2-hydroxyacylsphingosine 1-beta-galactosyltransferase; cerebroside synthase; UDP-glucuronosyltransferase 8; ceramide UDP-galactosyltransferase; UDP-galactose-ceramide galactosyltransferase 8A
Map Location: 3 3 E3-F1
EC Number: 2.4.1.45
Catalytic Activity: UDP-alpha-D-galactose + 2-(2- hydroxyacyl)sphingosine = UDP + 1-(beta-D-galactosyl)-2-(2- hydroxyacyl)sphingosine.
Function: Catalyzes the transfer of galactose to ceramide, a key enzymatic step in the biosynthesis of galactocerebrosides, which are abundant sphingolipids of the myelin membrane of the central nervous system and peripheral nervous system.
Pathway: Sphingolipid metabolism; galactosylceramide biosynthesis.
Similarity: Belongs to the UDP-glycosyltransferase family. {ECO:0000305}.
Subcellular Location: Membrane {ECO:0000305}; Single-pass membrane protein {ECO:0000305}.
KEGG pathways: Metabolic pathways; Sphingolipid metabolism
GO function: 2-hydroxyacylsphingosine 1-beta-galactosyltransferase activity (IEA); UDP-galactose:glucosylceramide beta-1,4-galactosyltransferase activity (IEA); ceramide glucosyltransferase activity (TAS)
GO process: axon cargo transport (IMP); cytoskeleton organization (IMP); galactosylceramide biosynthetic process (IEA); glycolipid biosynthetic process (TAS); myelination (TAS); neuron projection morphogenesis (IMP); paranodal junction assembly (IMP); protein localization to paranode region of axon (IMP)
GO component: integral component of membrane (IEA)
Domains: UDP-glucuronosyl/UDP-glucosyltransferase